A mathematical model

Component membrane
  values: u = 0, Cm = 1 uF per cm2, V_0 = -85 mV, V_fi = 15 mV
  d(u)/dtime = -(J_fi + J_so + J_si + J_stim)
  Vm = V_0 + u * (V_fi - V_0)
Component p
  values: u_c = 0.13
  p = {0 if u < u_c; otherwise 1}
Component q
  values: u_v = 0.025
  q = {0 if u < u_v; otherwise 1}
Component fast_inward_current
  values: g_fi_max = 8.7 mS per cm2
  tau_d = Cm / g_fi_max
  J_fi = (-v) * p * (1 - u) * (u - u_c) / tau_d
Component fast_inward_current_v_gate
  values: v = 1, tau_v1_minus = 333 ms, tau_v2_minus = 40 ms, tau_v_plus = 10 ms
  tau_v_minus = q * tau_v1_minus + (1 - q) * tau_v2_minus
  d(v)/dtime = (1 - p) * (1 - v) / tau_v_minus - p * v / tau_v_plus
Component slow_outward_current
  values: tau_0 = 12.5 ms, tau_r = 25 ms
  J_so = u * (1 - p) / tau_0 + p / tau_r
Component slow_inward_current
  values: tau_si = 22.22 ms, u_csi = 0.85, k = 10
  J_si = (-w) * (1 + tanh(k * (u - u_csi))) / (2 * tau_si)
Component slow_inward_current_w_gate
  values: w = 1, tau_w_minus = 65 ms, tau_w_plus = 1000 ms
  d(w)/dtime = (1 - p) * (1 - w) / tau_w_minus - p * w / tau_w_plus
Component stimulus_protocol
  values: IstimStart = 10 ms, IstimEnd = 50000 ms, IstimAmplitude = -0.2 per ms, IstimPeriod = 1000 ms, IstimPulseDuration = 1 ms
  Istim = {IstimAmplitude if time >= IstimStart and time <= IstimEnd and time - IstimStart - floor((time - IstimStart) / IstimPeriod) * IstimPeriod <= IstimPulseDuration; otherwise 0}

This is A Simplified Ventricular Myocyte Model (CellML model, repository ModelEngineering/ExplorerSB).

Publication: PMID 12779708

This CellML model runs in OpenCell and COR to reproduce the published results. This particular version of the CellML model has had a stimulus protocol added to allow it to simulate trains of action potentials. The parameter values used in this variant (GP) of the Fenton-Karma model are the GP values - the experimental steady-state curves extracted by Girouard et al. (Girouard et al., Circulation 93, pp. 603 to 613, 1996) from optical recordings of membrane potentials on the epicardial surface of the left ventricle of a guinea pig during plane wave pacing at fixed cycle lengths - see Table 1 of the 1998 model errata. Simulations of this CellML model can be run using CMISS.
ABSTRACT: Wave propagation in ventricular muscle is rendered highly anisotropic by the intramural rotation of the fiber. This rotational anisotropy is especially important because it can produce a twist of electrical vortices, which measures the rate of rotation (in degree/mm) of activation wavefronts in successive planes perpendicular to a line of phase singularity, or filament. This twist can then significantly alter the dynamics of the filament. This paper explores this dynamics via numerical simulation. After a review of the literature, we present modeling tools that include: (i) a simplified ionic model with three membrane currents that approximates well the restitution properties and spiral wave behavior of more complex ionic models of cardiac action potential (Beeler-Reuter and others), and (ii) a semi-implicit algorithm for the fast solution of monodomain cable equations with rotational anisotropy. We then discuss selected results of a simulation study of vortex dynamics in a parallelepipedal slab of ventricular muscle of varying wall thickness (S) and fiber rotation rate (theta(z)). The main finding is that rotational anisotropy generates a sufficiently large twist to destabilize a single transmural filament and cause a transition to a wave turbulent state characterized by a high density of chaotically moving filaments. This instability is manifested by the propagation of localized disturbances along the filament and has no previously known analog in isotropic excitable media. These disturbances correspond to highly twisted and distorted regions of filament, or "twistons," that create vortex rings when colliding with the natural boundaries of the ventricle. Moreover, when sufficiently twisted, these rings expand and create additional filaments by further colliding with boundaries. This instability mechanism is distinct from the commonly invoked patchy failure or wave breakup that is not observed here during the initial instability. For modified Beeler-Reuter-like kinetics with stable reentry in two dimensions, decay into turbulence occurs in the left ventricle in about one second above a critical wall thickness in the range of 4-6 mm that matches experiment. However this decay is suppressed by uniformly decreasing excitability. Specific experiments to test these results, and a method to characterize the filament density during fibrillation are discussed. Results are contrasted with other mechanisms of fibrillation and future prospects are summarized.
The original paper reference is cited below:
Vortex dynamics in three-dimensional continuous myocardium with fiber rotation: Filament instability and fibrillation, Flavio Fenton and Alain Karma, 1998, Chaos, 8, 20-47. PubMed ID: 12779708